Conceptual model of general health factors, salient CHD pathogenetic pathways and CHD hallmarks
The mechanisms by which antidepressants may reduce coronary heart disease risk. Marc J. Mathews, et al. BMC Cardiovasc Disord. 2015;15:82. PMC4522054, Fig. 1

Conceptual model of general health factors, salient CHD pathogenetic pathways and CHD hallmarks. Note. From “How do high glycemic load diets influence coronary heart disease?” by Mathews M, Liebenberg L, Mathews EH Nutr Metab 2015;12:6 []. The affective pathway of pharmacotherapeutics, boxes, is shown in Fig. 1, and salient serological biomarkers are indicated by tags (). The blunted arrows denote antagonize or inhibit and pointed arrows denote up-regulate or facilitate. ACE denotes angiotensin-converting-enzyme; BDNF, brain-derived neurotrophic factor; β-blocker, beta-adrenergic antagonists; BNP, B-type natriuretic peptide; COX, cyclooxygenase; CRP, C-reactive protein; D-dimer, fibrin degradation product D; FFA, free fatty acids; GCF, gingival crevicular fluid; HDL, high-density lipoprotein; HbA1c, glycated hemoglobin A1c; Hs, homocysteine; ICAM, intracellular adhesion molecule; IGF-1, insulin-like growth factor-1; IL, interleukin; LDL, low-density lipoprotein; MAPK, mitogen-activated protein (MAP) kinase; MCP, monocyte chemoattractant protein; MIF, macrophage migration inhibitory factor; MMP, matrix metalloproteinase; MPO, myeloperoxidase; NFκβ, nuclear factor-κβ; NLRP3, Inflammasome responsible for activation of inflammatory processes as well as epithelial cell regeneration and microflora; NO, nitric oxide; NO-NSAIDs, combinational NO-non-steroidal anti-inflammatory drug; OPG, osteoprotegerin; oxLDL, oxidized LDL; P. gingivalis, Porphyromonas gingivalis; PAI, plasminogen activator inhibitor; PDGF, platelet-derived growth factor; PI3K, phosphatidylinositol 3-kinase; RANKL, receptor activator of nuclear factor kappa-beta ligand; ROS, reactive oxygen species; SCD-40, recombinant human sCD40 ligand; SMC, smooth muscle cell; SSRI, serotonin reuptake inhibitors; TF, tissue factor; TMAO, an oxidation product of trimethylamine (TMA); TNF-α , tumor necrosis factor-α; vWF, von Willebrand factor; VCAM, vascular cell adhesion molecule

Automatic matches of the figure's words to Homo sapiens gene names (unchecked): CRP, NES, MIF, TF, VCAM1, ACE, IGF1, MPO
